RAE1 (RAE1 RNA export 1 homolog (S. pombe))
Signalling relations curated in SPIKE. Organism: Homo sapiens.

- Member of: Nuclear Pore Complex (NPC) (complex)
- Interacts with: KPNA6 (IP) [PMID 16713569]; DDX24 (IP) [PMID 16169070]; NXF1 [PMID 10668806]; KPNA5 (IP) [PMID 16713569]; SFN [PMID 15778465]